Caption: A proposed mechanistic model as to how ciRS-7 functions as a miR-7 sponge and regulates EGFR/RAF1/MAPK pathway via inhibiting miR-7 activity. The normal function of miR-7 is to prevent excess activation of EGFR/RAF1/MAPK pathway in intestinal epithelial cells. Instead, persistent up-regulation of ciRS-7 sequestered miR-7 and thereby lead to the accumulation of growth signaling to drive colorectal tumor growth.
Paper: Circular RNA ciRS-7 – A promising prognostic biomarker and a potential therapeutic target in colorectal cancer. Wenhao Weng, et al. Clin Cancer Res. ;23(14):3918-3928. PMC5511556, F6
Pathway figure: Proposed mechanistic model as to how ciRS-7 functions as a miR-7 sponge and regulates EGFR/RAF1/MAPK pathway via inhibiting miR-7 activity
